Pathway figure: Differentially Expressed Protein Interaction Network
Paper: A Multi-Omic Analysis of the Dorsal Striatum in an Animal Model of Divergent Genetic Risk for Alcohol Use Disorder. Gregory G. Grecco, et al. J Neurochem. ;157(4):1013-1031. PMC8076345, F3
Text mining of the figure suggests these Homo sapiens genes: WASF3, ARHGAP5, CDH13, ACADVL, DNAJB11, PDIA4, PGAM5, ABAT, WASF1, PAK1, ALDH7A1, ELMO1, MFF, PCCA, CDH10, MAOB, ECHS1, GANAB, FIS1, MRPS2, GNAQ, PFAS, DCC, ALDH3B1, SRC, DBNL, DBN1, GADD45GIP1, PRKCSH, PDIA6, CST3, ACAD8, ATP6V1D, SIRPA, GNG5, ITPA, MRPL14, ATIC, IDH1, AKAP5, ASAH1, MIA3, ATP6V1G1, APOA2, GABBR1, KHDRBS1, PVALB, CAMK2B, IMMT, CNTN1, AMPD2, LTA4H, SH3KBP1, SAMM50, ALDOC, NRCAM, PI4KA, RRAS, ENTPD2, SRSF5, CYCS, TKT, VWA1, NECAP1, BIN1, SYNJ1, PGD, PTEN, CCAR1, DNAJB1, CALB1, PNPT1, CACNB2, PFKL, CACNA2D1, CYC1, RAB5C, SNAP91, EPN1, PIP4K2C, ADD1, PSMD12, RIN1, HSPA2, CACNB3, VTI1A, SNRPB, RAB8B, NDUFS7, SRSF1, NDUFB6, NDUFS8, VAMP3, ADD3, HSPA9, TSC2, VAMP1, NAPA, TMPO, RPS6KA2, NDUFA2, TIMM44, NDUFB7, RAB6B, DCTN4, NAPB, ERLIN1, PDPR, HMGN2, LMNB1, SNRPG, RAB3GAP2, USO1, VCP, PADI2, SPTB, HMGN1, CDK5, PRMT5, YKT6, PTPRF, TCEA1, GCLC, CAPZB, LARS2, ARFGAP2, PJA2, ASB14, PPFIA2, PDHA1, ANK1, PA2G4, GSR, UFL1, ME2, ANK2, ME3, RBCK1, RPS19, PRDX6, TRIM9, HERC2, HECTD1, LDHB, CYLD, MARS2, EIF3B, HARS2, AIMP2, RPS13, EIF4E, VARS2, EIF3G, EIF4B

Caption: The 390 differentially expressed proteins (p<0.05) were submitted to String-db. Only high confidence interactions >0.9 with at least 1 connected node are displayed. Node halo corresponds to the log2 AR HAP relative to LAP mice (red = increased expression and blue = decreased expression). Node color represents identified proteins associated with the significantly enriched metabolic pathways KEGG Pathway (yellow) and the Synapse Cellular Component (green). Hub proteins are highlighted in orange text (n = 8 per line)
